EC 2.4.1.161: oligosaccharide 4-alpha-D-glucosyltransferase (BRENDA)
Reaction: transfers the non-reducing terminal alpha-D-glucose residue from a (1->4)-alpha-D-glucan to the 4-position of a free glucose or of a glucosyl residue at the non-reducing terminus of a (1->4)-alpha-D-glucan, thus bringing about the rearrangement of oligosaccharides
Synonyms: 1,4-alpha-glucan:1,4-alpha-glucan 4-alpha-glucosyltransferase, amylase III

Nebinger, P. Separation and characterization of four different amylases of Entamoeba histolytica. I. Purification and properties (1986), Biol. Chem. Hoppe-Seyler, 367, 161-167.
Organisms: Entamoeba histolytica
Natural substrates and products: alpha-D-glucan + alpha-D-glucan -> ?; enzyme may be biologically relevant in the environment of the intestinal tract of man
Substrates and products: alpha-D-glucan + alpha-D-glucan -> ? (transfers the nonreducing terminal alpha-D-glucose residue from a 1,4-alpha-D-glucan to the 4-position of an alpha-D-glucan, thus bringing about the hydrolysis of oligosaccharides, acts on amylose, amylopectin, glycogen and maltooligosaccharides and on 4-nitrophenol-alpha-glucoside to 4-nitrophenylmaltoheptaoside)
Source tissue: trophozoite
Molecular weight: 47000 Da (gel filtration)
pH optimum: 6
Temperature optimum: 33 °C

Nebinger, P. Separation and characterization of four different amylases of Entamoeba histolytica. II. Characterization of amylases (1986), Biol. Chem. Hoppe-Seyler, 367, 169-176.
Organisms: Entamoeba histolytica
Natural substrates and products: alpha-D-glucan + alpha-D-glucan -> ? (transfers the nonreducing terminal alpha-D-glucose residue from a 1,4-alpha-D-glucan to the 4-position of an alpha-D-glucan, thus bringing about the hydrolysis of oligosaccharides, acts on amylose, amylopectin, glycogen and maltooligosaccharides)
Substrates and products: alpha-D-glucan + alpha-D-glucan -> ? (no substrate: maltose; product: hydrolysis of oligosaccharides, no detectable free glucose is formed); alpha-D-glucan + alpha-D-glucan -> ? (transfers the nonreducing terminal alpha-D-glucose residue from a 1,4-alpha-D-glucan to the 4-position of an alpha-D-glucan, thus bringing about the hydrolysis of oligosaccharides, acts on amylose, amylopectin, glycogen and maltooligosaccharides and on 4-nitrophenol-alpha-glucoside to 4-nitrophenylmaltoheptaoside; product: hydrolysis of oligosaccharides, no detectable free glucose is formed)
Inhibitors (-): 1-deoxynojirimycin (Bay h 5595); acarbose (BAY g 5421)